# Fomepizole Drug Metabolism Action Pathway (PW145299)

Organism: Homo sapiens
Category: Drug Action

## Compounds and other labels in the diagram
Fomepizole